GPR107 (Homo sapiens): relations recorded in Comparative Toxicogenomics Database
Gene-to-gene relations here were derived automatically, often by joining two papers through a shared chemical. They need not mean that one gene acts on the other.

GPR107 is affected by (-)-epigallocatechin 3-gallate [PMID 31195006]; 2,2',4,4'-Tetrabromodiphenyl ether [PMID 19095052]; 2,3,7,8-tetrachlorodibenzodioxine [PMID 21296121]; N(alpha)-methyl-L-tryptophan [PMID 31054353]; Selenium [PMID 19244175]; Vitamin E [PMID 19244175]; aflatoxin B1 [PMID 30157460]; all-trans-retinoic acid [PMID 33167477]; benzo[a]pyrene [PMID 26238291]; cadmium atom [PMID 24376830]; copper(II) sulfate [PMID 19549813]; cyclosporin A [PMID 20106945]; methyl methanesulfonate [PMID 23649840]; sodium arsenite [PMID 33939924]; tert-butyl hydroperoxide [PMID 15336504]; valproic acid [PMID 23179753, 25064622, 25979313].
GPR107 is in a complex with CAPRIN1.